Cholesterol homeostasis enabled by dhcr7 and npc1 Drer
Organism: Danio rerio
Type: Gene Ontology causal activity model

Activities:
1. activity of dhcr7 [mutant phenotype: PMID 33079236]
   is causally upstream of or within cholesterol biosynthetic process [mutant phenotype: PMID 33079236]

2. activity of npc1 [mutant phenotype: PMID 33079236]
   is causally upstream of or within regulation of intracellular cholesterol transport [mutant phenotype: PMID 33079236]

Gene products: dhcr7, npc1